tofacitinib
Homo sapiens, Comparative Toxicogenomics Database, MeSH C479163

Tofacitinib results in decreased expression of mRNA:
- BST2, IFI27, IFI35, IFI44, IFIT3, IFITM1, IRF9, ISG15, MX1, MX2, OAS1, OAS2, RSAD2, SOCS3, TNFSF10, USP18 (PMID 25487280)
- CXCL10, CXCL11, CXCL9, IFIT1, IL6, IRF7, STAT1 (PMID 22941906)
- CCL2, CXCL13, MMP1, MMP3 (PMID 25398374)
- KRT16 (PMID 27059729)

Tofacitinib results in increased expression of mRNA:
- GLI1, KLHL31, SFRP5, SHH, UCP1 (PMID 25487280)
- CCND1, VEGFA (PMID 26300391)

Tofacitinib results in increased expression of protein:
- MT-CO1, PRDM16, SDHA, UCP1 (PMID 25487280)

Tofacitinib results in decreased activity of protein:
- JAK1 (PMID 24883332)
- JAK2 (PMID 26300391)
- JAK3 (PMID 23689514)
- STAT3 (PMID 22348037)

Tofacitinib results in decreased phosphorylation of protein:
- STAT1, STAT3 (PMID 25487280)
- STAT5A, STAT5B (PMID 22705984)

Tofacitinib results in decreased expression of protein modified form:
- STAT1, STAT3 (PMID 25398374)

Tofacitinib results in decreased expression of protein:
- AMPD2 (PMID 25496463)

Tofacitinib results in decreased secretion of protein:
- CXCL10 (PMID 25398374)

Tofacitinib results in decreased phosphorylation of protein mutant form:
- STAT5B (PMID 29200404)

Interactions in context:
- AKR1C1 protein results in increased metabolism of tofacitinib metabolite (PMID 27117606)
- [tofacitinib results in decreased expression of AMPD2 protein] which affects the abundance of Adenosine (PMID 25496463)
- Cycloheximide inhibits the reaction [tofacitinib inhibits the reaction [TNF protein results in increased expression of CCL2 protein]] (PMID 22121136)
- tofacitinib inhibits the reaction [lipopolysaccharide, E coli O55-B5 results in increased secretion of CCL2 protein] (PMID 36416909)
- tofacitinib inhibits the reaction [OSM protein results in increased expression of CCL2 mRNA] (PMID 23968543)
- tofacitinib inhibits the reaction [TNF protein results in increased expression of CCL2 mRNA] (PMID 22121136)
- tofacitinib inhibits the reaction [TNF protein results in increased expression of CCL2 protein] (PMID 22121136)
- tofacitinib inhibits the reaction [lipopolysaccharide, E coli O55-B5 results in increased secretion of CCL3 protein] (PMID 36416909)
- Cycloheximide inhibits the reaction [tofacitinib inhibits the reaction [TNF protein results in increased expression of CCL5 protein]] (PMID 22121136)
- tofacitinib inhibits the reaction [TNF protein results in increased expression of CCL5 mRNA] (PMID 22121136)
- tofacitinib inhibits the reaction [TNF protein results in increased expression of CCL5 protein] (PMID 22121136)
- Cycloheximide inhibits the reaction [tofacitinib inhibits the reaction [TNF protein results in increased expression of CXCL10 protein]] (PMID 22121136)
- tofacitinib inhibits the reaction [TNF protein results in increased expression of CXCL10 mRNA] (PMID 22121136, 22941906)
- tofacitinib inhibits the reaction [TNF protein results in increased expression of CXCL10 protein] (PMID 22121136)
- tofacitinib inhibits the reaction [TNF protein results in increased expression of CXCL11 mRNA] (PMID 22941906)
- tofacitinib inhibits the reaction [lipopolysaccharide, E coli O55-B5 results in increased secretion of CXCL8 protein] (PMID 36416909)
- tofacitinib inhibits the reaction [[lipopolysaccharide, Escherichia coli O111 B4 co-treated with IFNG protein] results in increased secretion of CXCL8 protein] (PMID 33130239)
- CYP1A2 protein results in increased metabolism of tofacitinib (PMID 31414593)
- CYP2C19 protein results in increased metabolism of tofacitinib (PMID 31414593)
- CYP2D6 protein results in increased metabolism of tofacitinib (PMID 31414593)
- CYP3A4 protein results in increased metabolism of tofacitinib (PMID 31414593)
- CYP3A4 protein results in increased oxidation of tofacitinib metabolite (PMID 27117606)
- tofacitinib inhibits the reaction [TNF protein results in increased expression of IFIT1 mRNA] (PMID 22941906)
- tofacitinib inhibits the reaction [IFNA1 protein affects the localization of and results in increased phosphorylation of STAT1 protein] (PMID 22941906)
- tofacitinib inhibits the reaction [IFNA1 protein affects the localization of and results in increased phosphorylation of STAT2 protein] (PMID 22941906)
- tofacitinib affects the reaction [[lipopolysaccharide, Escherichia coli O111 B4 co-treated with IFNG protein] results in increased secretion of TNF protein] (PMID 33130239)
- tofacitinib inhibits the reaction [IFNG protein affects the localization of and results in increased phosphorylation of STAT1 protein] (PMID 22941906)
- tofacitinib inhibits the reaction [IFNG protein affects the localization of and results in increased phosphorylation of STAT2 protein] (PMID 22941906)
- tofacitinib inhibits the reaction [[lipopolysaccharide, Escherichia coli O111 B4 co-treated with IFNG protein] results in increased secretion of IL1B protein] (PMID 33130239)
- tofacitinib inhibits the reaction [lipopolysaccharide, E coli O55-B5 results in increased secretion of IL12B protein] (PMID 36416909)
- tofacitinib inhibits the reaction [IL15 protein results in increased phosphorylation of STAT5A protein] (PMID 21155605)
- tofacitinib inhibits the reaction [IL15 protein results in increased phosphorylation of STAT5B protein] (PMID 21155605)
- tofacitinib inhibits the reaction [enterotoxin A, Staphylococcal results in increased expression of and results in increased secretion of IL17A protein] (PMID 26738536)
- tofacitinib inhibits the reaction [TNF protein affects the expression of IL1B mRNA] (PMID 22941906)
- tofacitinib inhibits the reaction [IL21 protein results in increased phosphorylation of STAT3 protein] (PMID 21383241)
- tofacitinib inhibits the reaction [IL4 protein results in increased phosphorylation of STAT6 protein] (PMID 21383241)
- tofacitinib inhibits the reaction [[IL6 protein co-treated with IL6R protein] results in increased phosphorylation of STAT3 protein] (PMID 21548952)
- tofacitinib inhibits the reaction [IL6 protein results in increased expression of SAA1 mRNA] (PMID 21844139)
- tofacitinib inhibits the reaction [IL6 protein results in increased expression of SAA2 mRNA] (PMID 21844139)
- tofacitinib inhibits the reaction [IL6 protein results in increased phosphorylation of JAK2 protein] (PMID 21844139)
- tofacitinib inhibits the reaction [IL6 protein results in increased phosphorylation of STAT1 protein] (PMID 21383241, 22121136)
- tofacitinib inhibits the reaction [IL6 protein results in increased phosphorylation of STAT3 protein] (PMID 21383241, 21844139, 22121136)
- tofacitinib inhibits the reaction [Mustard Gas results in increased secretion of IL6 protein] (PMID 31048000)
- tofacitinib inhibits the reaction [OSM protein results in increased expression of and results in increased secretion of IL6 protein] (PMID 21548952)
- tofacitinib inhibits the reaction [OSM protein results in increased expression of IL6 mRNA] (PMID 21548952)
- tofacitinib inhibits the reaction [OSM protein results in increased phosphorylation of and results in increased activity of JAK1 protein] (PMID 23968543)
- tofacitinib inhibits the reaction [OSM protein results in increased phosphorylation of JAK1 protein] (PMID 21548952)
- JAK2 gene mutant form affects the susceptibility to tofacitinib (PMID 26300391)
- tofacitinib inhibits the reaction [OSM protein results in increased phosphorylation of and results in increased activity of JAK2 protein] (PMID 23968543)
- tofacitinib inhibits the reaction [OSM protein results in increased phosphorylation of JAK2 protein] (PMID 21548952)
- tofacitinib inhibits the reaction [OSM protein results in increased phosphorylation of and results in increased activity of JAK3 protein] (PMID 23968543)
- tofacitinib inhibits the reaction [OSM protein results in increased phosphorylation of JAK3 protein] (PMID 21548952)
- tofacitinib promotes the reaction [TNF protein affects the localization of JUN protein] (PMID 22941906)
- tofacitinib inhibits the reaction [OSM protein results in increased phosphorylation of MAPK1 protein] (PMID 21548952)
- tofacitinib inhibits the reaction [OSM protein results in increased phosphorylation of MAPK3 protein] (PMID 21548952)
- tofacitinib inhibits the reaction [OSM protein results in increased phosphorylation of MAPK8 protein] (PMID 21548952)
- tofacitinib inhibits the reaction [OSM protein results in increased phosphorylation of MAPK9 protein] (PMID 21548952)
- tofacitinib promotes the reaction [TNF protein affects the localization of NFATC1 protein] (PMID 22941906)
- tofacitinib inhibits the reaction [TNF protein affects the localization of NFKB2 protein] (PMID 22941906)
- tofacitinib inhibits the reaction [OSM protein results in increased expression of S100A7 protein] (PMID 25252914)
- tofacitinib inhibits the reaction [OSM protein results in increased expression of SAA1 mRNA] (PMID 23968543)
- tofacitinib inhibits the reaction [OSM protein results in increased expression of SAA2 mRNA] (PMID 23968543)
- tofacitinib inhibits the reaction [OSM protein results in increased phosphorylation of and results in increased activity of STAT1 protein] (PMID 23968543)
- tofacitinib inhibits the reaction [OSM protein results in increased phosphorylation of and results in increased activity of STAT3 protein] (PMID 23968543)
- tofacitinib inhibits the reaction [OSM protein results in increased phosphorylation of STAT1 protein] (PMID 21548952)
- tofacitinib inhibits the reaction [OSM protein results in increased phosphorylation of STAT3 protein] (PMID 21548952, 25252914)
- tofacitinib inhibits the reaction [TNF protein affects the localization of RELB protein] (PMID 22941906)
- tofacitinib inhibits the reaction [TNF protein affects the localization of and results in increased phosphorylation of STAT1 protein] (PMID 22941906)
- tofacitinib inhibits the reaction [TNF protein results in increased phosphorylation of STAT1 protein] (PMID 22121136)
- tofacitinib inhibits the reaction [lipopolysaccharide, E coli O55-B5 results in increased secretion of TNF protein] (PMID 36416909)
- tofacitinib inhibits the reaction [TNF protein results in decreased expression of UCP1 mRNA] (PMID 25487280)
- tofacitinib results in decreased expression of and results in decreased secretion of TNFSF11 protein (PMID 22899318)
- cyclopamine inhibits the reaction [tofacitinib results in increased expression of UCP1 mRNA] (PMID 25487280)

Effects on cell and tissue processes:
- tofacitinib inhibits the reaction [OSM protein results in increased angiogenesis], in Heterografts, MCF-7 Cells (PMID 25252914)
- tofacitinib results in increased cellular metabolic process, in THP-1 Cells (PMID 33130239)
- tofacitinib results in decreased cytokine-mediated signaling pathway, in Skin, Keratinocytes (PMID 27059729)
- tofacitinib results in decreased interleukin-23-mediated signaling pathway, in Skin, Keratinocytes (PMID 27059729)
- tofacitinib results in increased lactate dehydrogenase activity, in THP-1 Cells (PMID 33130239)
- tofacitinib results in increased negative regulation of cell population proliferation, in T-Lymphocytes, Tumor Cells, Cultured (PMID 29200404)
- tofacitinib inhibits the reaction [IFNB1 protein results in decreased neural crest cell migration], in Neural Crest, Cells, Cultured (PMID 28365849)
- tofacitinib inhibits the reaction [[[lipopolysaccharide, Escherichia coli O111 B4 co-treated with IFNG protein] affects nitrogen compound metabolic process] which results in increased secretion of Nitrites], in THP-1 Cells (PMID 33130239)
- tofacitinib promotes the reaction [TNF protein results in increased osteoclast differentiation], in Macrophages (PMID 22941906)
- tofacitinib promotes the reaction [epigallocatechin gallate affects positive regulation of apoptotic process], in Pancreas, Cell Line, Tumor (PMID 22348037)
- tofacitinib results in increased positive regulation of apoptotic process, in Cell Line, Tumor (PMID 22705984)
- tofacitinib results in increased positive regulation of brown fat cell differentiation, in Adipose Tissue, Stem Cells (PMID 25487280)
- tofacitinib results in increased positive regulation of brown fat cell differentiation, in Adipocytes, White (PMID 25487280)
- tofacitinib results in increased positive regulation of metabolic process, in Adipocytes, Brown (PMID 25487280)
- tofacitinib results in decreased positive regulation of receptor signaling pathway via JAK-STAT, in Synovial Membrane (PMID 25398374)
- [tofacitinib co-treated with IFNG protein] affects reactive oxygen species metabolic process, in Caco-2 Cells (PMID 33130239)
- [[tofacitinib co-treated with IFNG protein] affects reactive oxygen species metabolic process] which results in decreased abundance of Reactive Oxygen Species, in Caco-2 Cells (PMID 33130239)
- [tofacitinib co-treated with IFNG protein co-treated with lipopolysaccharide, Escherichia coli O111 B4] affects reactive oxygen species metabolic process, in THP-1 Cells (PMID 33130239)
- [[tofacitinib co-treated with IFNG protein co-treated with lipopolysaccharide, Escherichia coli O111 B4] affects reactive oxygen species metabolic process] which results in increased abundance of Reactive Oxygen Species, in THP-1 Cells (PMID 33130239)
- tofacitinib inhibits the reaction [[TNF protein results in increased type I interferon-mediated signaling pathway] which results in increased receptor signaling pathway via JAK-STAT], in Synovial Membrane, Fibroblasts (PMID 22121136)
- tofacitinib results in decreased receptor signaling pathway via JAK-STAT, in Skin, Keratinocytes (PMID 27059729)
- JAK2 gene mutant form affects the reaction [tofacitinib affects regulation of cell cycle], in Cell Line, Tumor (PMID 26300391)
- tofacitinib affects regulation of cell cycle, in HL-60 Cells (PMID 26300391)
- tofacitinib results in decreased T-helper 17 type immune response, in Skin, Keratinocytes (PMID 27059729)
- tofacitinib results in decreased tumor necrosis factor (ligand) superfamily member 11 production, in T-Lymphocytes (PMID 22899318)
- tofacitinib inhibits the reaction [TNF protein results in increased type I interferon-mediated signaling pathway], in Synovial Membrane, Fibroblasts (PMID 22121136)
- tofacitinib results in decreased type I interferon-mediated signaling pathway, in Blood (PMID 27566796)
- [CYP3A4 protein results in increased xenobiotic metabolic process] which results in increased abundance of tofacitinib metabolite, in Microsomes, Liver (PMID 36773832)
- Resveratrol inhibits the reaction [[CYP3A4 protein results in increased xenobiotic metabolic process] which results in increased abundance of tofacitinib metabolite], in Microsomes, Liver (PMID 36773832)
